Organism: Onchocerca volvulus

Sub-pathway: S-adenosylmethioninamine from S-adenosyl-L-methionine
Step 1 of 1: S-adenosylmethionine decarboxylase proenzyme, gene smd-1, UniProt Q27883, EC 4.1.1.50
  S-adenosyl-L-methionine + H(+) = S-adenosyl 3-(methylsulfanyl)propylamine + CO2 [RHEA:15981]
  Cofactors: pyruvate

Pathway: S-adenosylmethioninamine biosynthesis (amine and polyamine biosynthesis) in Onchocerca volvulus.
